p53 pathway
Source: NCI Pathway Interaction Database, through Pathway Commons. Organism: Homo sapiens.
Genes (65): ABL1, AKT1, AKT2, AKT3, ATM, CCNA2, CCNB1, CCNE1, CCNG1, CDK1, CDK2, CDKN1A, CDKN2A, CHEK1, CHEK2, CREBBP, CSE1L, CSNK1A1, CSNK1D, CSNK1E, CSNK1G1, CSNK1G2, CSNK1G3, DAXX, DYRK2, E4F1, EP300, FBXO11, GSK3B, HDAC1, HIPK2, HUWE1, KAT2B, KAT5, KAT8, KMT5A, MAPK8, MAPK9, MDM2, MDM4, MTA2, NEDD8, PDPK1, PIN1, PPP1R13L, PPP2CA, PRKCD, PRMT5, PTPA, RASSF1, RPL11, RPL23, RPL5, SETD7, SIN3A, SKP2, SMYD2, TP53, TP53AIP1, TP73, TRIM28, TTC5, UBE2D1, USP7, YY1
Small molecules (1): 1-phosphatidyl-1D-myo-inositol 3,4,5-trisphosphate
These relations were computed from reaction records, so a cited paper may support only one of the underlying steps.

Binary relations derived from the pathway's reactions:
- 1-phosphatidyl-1D-myo-inositol 3,4,5-trisphosphate affects PDPK1 [PMID 17373657, 17988211, 18226095].
- AKT1 changes the state of UBE2D1 [PMID 11504915, 11715018].
- ATM changes the state of CHEK2 [PMID 9836640, 10097108, 10435585, 10744722, 10973490, 11025670 and 207 more]; DYRK2 [PMID 17349958, 19965871]; TP53 [PMID 1406679, 8327466, 9363941, 9372954, 9733514, 9733515 and 476 more].
- Each of CCNG1, PPP2CA changes the state of MDM2 [PMID 11359766, 11983168].
- CHEK1 changes the state of TP53 [PMID 1406679, 8327466, 9254608, 9315650, 9363941, 9571186 and 427 more].
- CREBBP changes the state of TP53 [PMID 18485870, 33097607].
- DAXX changes the state of MDM2 [PMID 15053880, 15916963, 16402859, 16474402, 16845383, 17293853 and 2 more].
- E4F1 changes the state of TP53 [PMID 9288740, 17110336].
- EP300 changes the state of TP53 [PMID 12859901, 16024799, 17940011, 18485870, 19011621, 20228809 and 1 more]; TP73 [PMID 10648616, 11804596, 15175157, 15184504, 16998810].
- FBXO11 changes the state of NEDD8, TP53 [PMID 15242646, 17098746].
- GSK3B changes the state of TP53 [PMID 9315650, 9571186, 9620776, 10733583, 11007451, 11585729 and 8 more].
- HIPK2 changes the state of TP53 [PMID 10581258, 11030628, 11101524, 11300786, 11495913, 11511362 and 115 more].
- KAT2B changes the state of MDM2 [PMID 16845383, 17293853, 18566590]; TP53 [PMID 9744860, 9891054, 17110336].
- KAT5 changes the state of TP53 [PMID 9733514, 9733515, 9843217, 9925639, 10435622, 11546806 and 6 more].
- KAT8 changes the state of TP53 [PMID 17189186, 17189187, 17534149].
- KMT5A changes the state of TP53 [PMID 17707234].
- MAPK8 changes the state of TP53 [PMID 8327466, 10202145, 10570149, 10581258, 10656795, 10673500 and 119 more].
- MAPK9 changes the state of TP53 [PMID 8327466, 10202145, 10570149, 10581258, 10656795, 10673500 and 203 more].
- MDM2 changes the state of NEDD8 [PMID 15242646, 17098746]; TP53 [PMID 8319905, 9153395, 9153396, 9450543, 9824166, 10347217 and 21 more].
- MDM4 changes the state of MDM2 [PMID 11606419, 15029243].
- PDPK1 changes the state of AKT1 [PMID 7637810, 8524413, 8617294, 8978681, 9065430, 9094314 and 1405 more]; AKT2 [PMID 7637810, 8524413, 8978681, 9065430, 9094314, 9109420 and 33 more]; AKT3 [PMID 7637810, 9512493, 9736715, 10208883, 11406365, 12167717 and 22 more].
- PRKCD changes the state of TP53 [PMID 10581258, 11030628, 11101524, 11300786, 11495913, 11740489 and 115 more].
- Each of PRMT5, TTC5 changes the state of TP53 [PMID 19011621].
- RASSF1 changes the state of MDM2 [PMID 16845383, 17293853, 18566590].
- SETD7 changes the state of TP53 [PMID 15525938, 17646389, 25124555].
- SKP2 changes the state of TP53 [PMID 18485870].
- SMYD2 changes the state of TP53 [PMID 17108971].
- TRIM28 changes the state of TP53 [PMID 16107876].
- UBE2D1 changes the state of TP53 [PMID 9153395, 9153396, 9450543, 10734067, 11127820, 11340074 and 4 more].
- USP7 changes the state of MDM2 [PMID 11923872, 12154352, 12563309, 15053880, 15916963, 16402859 and 10 more]; TP53 [PMID 11923872, 12154352, 12563309, 15053880, 15916963, 16402859 and 7 more].
- YY1 changes the state of TP53 [PMID 9153395, 9153396, 9450543, 14671306, 15210108].
- ABL1 controls phosphorylation of MDM2 [PMID 12110584, 16702947].
- AKT1 controls phosphorylation of MDM2 [PMID 11504915, 11715018, 11850850, 11923280, 11960368, 11983168 and 57 more].
- ATM controls phosphorylation of CHEK2 [PMID 9836640, 10097108, 10435585, 10744722, 10973490, 11025670 and 203 more]; MDM2 [PMID 10611322, 11331603, 12383858, 14654783, 17936559, 19816404 and 14 more]; MDM4 [PMID 15788536, 16163388, 19432880, 19808970, 22120712, 23277204 and 5 more]; TP53 [PMID 1406679, 8327466, 9363941, 9372954, 9733514, 9733515 and 475 more]; TTC5 [PMID 15448695, 18833288].
- CCNA2 controls phosphorylation of MDM2 [PMID 11359766, 11983168]; TP53 [PMID 10581258, 10884347, 11078726, 11283254, 14702041, 19121998].
- Each of CCNG1, PPP2CA, PTPA controls phosphorylation of MDM2 [PMID 11359766, 11983168].
- CDK2 controls phosphorylation of MDM2 [PMID 11359766, 11983168]; TP53 [PMID 1406679, 7596441, 8327466, 9254608, 10581258, 10644693 and 61 more].
- CHEK1 controls phosphorylation of TP53 [PMID 1406679, 8327466, 9254608, 9315650, 9363941, 9571186 and 427 more].
- CHEK2 controls phosphorylation of MDM4 [PMID 15788536, 16163388, 16227609, 16511560, 16511572, 16943424 and 19 more]; TP53 [PMID 1406679, 8327466, 9254608, 9315650, 9363941, 9571186 and 428 more].
- CSNK1A1 controls phosphorylation of TP53 [PMID 1406679, 8327466, 9363941, 9744860, 9925639, 10202145 and 145 more].
- CSNK1D controls phosphorylation of TP53 [PMID 8327466, 10202145, 10570149, 10606744, 10656795, 10673500 and 130 more].
- Each of CSNK1E, CSNK1G1, CSNK1G2, CSNK1G3 controls phosphorylation of TP53 [PMID 10606744, 10734067].
- Each of DYRK2, HIPK2, PRKCD controls phosphorylation of TP53 [PMID 10581258, 11030628, 11101524, 11300786, 11495913, 11740489 and 112 more].
- GSK3B controls phosphorylation of TP53 [PMID 9315650, 9571186, 9620776, 10733583, 11007451, 11585729 and 6 more].
- MAPK8 controls phosphorylation of TP53 [PMID 8327466, 10202145, 10570149, 10581258, 10656795, 10673500 and 117 more].
- MAPK9 controls phosphorylation of TP53 [PMID 8327466, 10202145, 10570149, 10581258, 10656795, 10673500 and 201 more].
- PDPK1 controls phosphorylation of AKT1 [PMID 7637810, 8524413, 8617294, 8978681, 9065430, 9094314 and 1399 more]; AKT2 [PMID 8524413, 8978681, 9065430, 9094314, 9109420, 9228007 and 27 more]; AKT3 [PMID 9512493, 10208883, 11406365, 12169433, 15456405, 15734146 and 16 more].
- PPP1R13L controls phosphorylation of TP53 [PMID 10581258, 11740489, 11780126, 16377624, 17349958, 17906639].
- ATM controls transport of DYRK2 [PMID 17349958]; TTC5 [PMID 15448695].
- GSK3B controls transport of TP53 [PMID 14744935].
- Each of MDM2, UBE2D1 controls transport of TP53 [PMID 10734067, 11340074, 11713287, 14654783, 14671306].
- CSE1L controls expression of TP53AIP1 [PMID 11030628, 17719542].
- TP53 controls expression of TP53AIP1 [PMID 11030628, 17349958, 17719542, 22334068].
- Found in complexes with one another: CREBBP, MDM2, UBE2D1.
- Found in complexes with one another: MDM2, RPL11, RPL23, RPL5 [PMID 12777385, 14681386, 14681455, 25901680, 26684695, 30075139 and 2 more].
- Found in complexes with one another: EP300, MDM2, UBE2D1 [PMID 11070080].
- Found in complexes with one another: MDM2, UBE2D1, YY1 [PMID 15210108].
- Found in complexes with one another: CDKN2A, MDM2.
- Found in complexes with one another: MDM2, TP73.
- Found in complexes with one another: MDM2, TRIM28.
- Found in complexes with one another: CCNA2, CDK2 [PMID 8475101, 12006500, 14681455, 16009130].
- Found in complexes with one another: CCNE1, CDK2 [PMID 8560263, 14681455, 15838514, 17409098].
- Found in complexes with one another: CDK2, CDKN1A [PMID 7903056].
- Found in complexes with one another: CREBBP, SKP2.
- Found in complexes with one another: EP300, SKP2.
- Found in complexes with one another: CCNG1, PPP2CA, PTPA.
- Found in complexes with one another: CDKN2A, HUWE1 [PMID 15989956].
- Found in complexes with one another: HDAC1, MTA2 [PMID 9790534, 10444591, 11099047, 11102443, 11297506, 11756549 and 14 more].
- Found in complexes with one another: HDAC1, SIN3A [PMID 9150133, 9150134, 9150135, 9150137, 9620804, 9651585 and 28 more].
- Found in complexes with one another: NEDD8, TP53.
- Found in complexes with one another: PIN1, TP53.
- Found in complexes with one another: CCNB1, CDK1 [PMID 7903056, 8070405, 10716937, 11331587, 12006500, 12124778 and 3 more].
- Found in complexes with one another: DAXX, USP7 [PMID 16845383].
- Found in complexes with one another: PRMT5, TTC5.